Organism: Saccharomyces cerevisiae S288C
Location: Cell membrane; Multi-pass membrane protein
General function: Involved in transport
Specific function: Broad substrate range permease which transports asparagine and glutamine with intermediate specificity. Also transports Ala, Cys, Gly, Ile, Leu, Met, Phe, Ser, Thr, Tyr and Val. Important for the utilization of amino acids as a nitrogen source

Metabolites
L-Glutamine; Glycine; L-Isoleucine; L-Cysteine; L-Serine; L-Valine; L-Alanine; L-Threonine; L-Asparagine; L-Glutamic acid; L-Phenylalanine; L-Methionine; L-Tyrosine; L-Histidine; L-Leucine; hydron

Gene Ontology
Component: cell part; membrane; membrane part; intrinsic to membrane; integral to membrane
Function: transporter activity; transmembrane transporter activity; active transmembrane transporter activity; amine transmembrane transporter activity; amino acid transmembrane transporter activity
Process: transmembrane transport; establishment of localization; transport; amine transport; amino acid transport

References
PMID 1574125, PMID 9573211, PMID 10467005, PMID 10654085, PMID 9891035, PMID 11154269, PMID 12844361, PMID 14562106, PMID 14697254, PMID 15126393, PMID 16751107, PMID 16847258, PMID 18407956

Protein: General amino acid permease AGP1 (AGP1, YCL025C, UniProt P25376); also called Asparagine/glutamine permease